MNXR203946: reaction in the MetaNetX namespace

Reaction: compound 0048591 (MNXM1372316) [side 1] = compound 0048591 (MNXM1372316) [side 2]
Mass and charge balanced. Transport between compartments.
Compounds:
- compound 0048591 (MNXM1372316; envipathM:650babc9-9d68-4b73-9332-11972ca26f7b/compound/0adb5dbd-e248-42fe-9361-5c600e39b0f4), C13H17O3, charge -1, SMILES CC(C)CC1=CC=C(C(CO)C(=O)[O-])C=C1

The same reaction in each source database:
- VMH 3HIBUP_Ritr: 3-hydroxy R-ibuprofen [endoplasmic reticulum] => 3-hydroxy R-ibuprofen [cytosol]
- VMH 3HIBUP_Rthv: 3-hydroxy R-ibuprofen [cytosol] => 3-hydroxy R-ibuprofen [extracellular]
